salicylate degradation II

2 reactions in ModelSEED biochemistry, ordered through shared intermediates.

1. R07709 (rxn07523): NADH + O2 + H+ + SALC => H2O + NAD + Gentisate. EC 1.14.13.-, 1.14.13.172
2. salicylate 5-hydroxylase (rxn20919): O2 + 2 H+ + SALC => H2O + Gentisate

Classes: Salicylate Degradation; Salicylate Biosynthesis; Aromatic Compound Biosynthesis; Aromatic Compound Degradation; Degradation/Utilization/Assimilation

Contained in: salicylate glucosides biosynthesis II